MetaCyc pathway class: S-methyl-5-thio-α-D-ribose 1-phosphate degradation

ModelSEED biochemistry holds 9 reactions in this class.

Broader classes: L-methionine Salvage; L-methionine Biosynthesis; Nucleoside and Nucleotide Degradation; Proteinogenic Amino Acid Biosynthesis; Amino Acid Biosynthesis; Degradation/Utilization/Assimilation

Pathways whose reactions all fall in this class (2):
- S-methyl-5-thio-α-D-ribose 1-phosphate degradation I (6 reactions)
- S-methyl-5-thio-α-D-ribose 1-phosphate degradation II (4 reactions)